A biosynthetic gene cluster
Organism: Mycobacterium avium (NCBI taxon 1764)
Biosynthetic class: NRPS, Type I
Locus: AF143772.2
Annotation: completeness unknown, quality questionable.

Genes, in cluster order
- AAD44199.1 (361 aa, + strand): unknown
- AAD44200.1 (305 aa, - strand): IS1601-D. predicted role: other
- AAD44201.1 (114 aa, - strand): IS1601-C. predicted role: other
- AAD44202.1 (400 aa, - strand): IS1601-B. predicted role: other
- AAD44203.1 (415 aa, - strand): IS1601-A. predicted role: other
- AAD44204.1 (361 aa, + strand): A-protein-like protein
- gepiA (AAD44205.1; 353 aa, + strand): GepiA. predicted role: biosynthetic, additional; domain order NAD_binding_4
- mtfA (AAD44206.1; 375 aa, + strand): MtfA
- mtfB (AAD44207.1; 273 aa, + strand): MtfB
- gtfA (AAD44208.1; 425 aa, + strand): GtfA. predicted role: biosynthetic, additional; domains Glyco_transf_28
- rtfA (AAD44209.1; 428 aa, + strand): RtfA. predicted role: biosynthetic, additional; domains Glyco_transf_28
- mtfC (AAD44210.1; 266 aa, + strand): MtfC
- mtfD (AAD44211.1; 272 aa, + strand): mtfD
- AAD44212.1 (410 aa, - strand): transposase. predicted role: other
- gtfB (AAD44213.2; 418 aa, - strand): GtfB. predicted role: biosynthetic, additional; domains Glyco_transf_28
- AAD44214.2 (217 aa, + strand): unknown
- AAD44215.1 (114 aa, + strand): transposase. predicted role: other
- AAD44216.1 (305 aa, + strand): transposase. predicted role: other
- gdhgA (AAD44217.2; 346 aa, - strand): GdhgA. predicted role: biosynthetic, additional
- gtfC (AAD44218.1; 269 aa, + strand): GtfC. predicted role: biosynthetic, additional; domains Glycos_transf_2
- mdhtA (AAD44219.1; 343 aa, + strand): mdhtA. predicted role: biosynthetic, additional; domains RmlD_sub_bind
- merA (AAD44220.1; 339 aa, + strand): MerA. predicted role: biosynthetic, additional; domains RmlD_sub_bind
- AAD44221.1 (240 aa, + strand): unknown
- gtfD (AAD44222.1; 266 aa, + strand): GtfD. predicted role: biosynthetic, additional; domains Glycos_transf_2
- AAD44223.1 (305 aa, - strand): IS1601-D. predicted role: other
- AAD44224.1 (114 aa, - strand): IS1601-C. predicted role: other
- AAD44225.1 (400 aa, - strand): IS1601-B. predicted role: other
- AAD44226.1 (415 aa, - strand): IS1601-A. predicted role: other
- drrC (AAD44227.1; 263 aa, - strand): DrrC. predicted role: transport
- drrB (AAD44228.1; 246 aa, - strand): DrrB. predicted role: transport
- drrA (AAD44229.1; 315 aa, - strand): DrrA. predicted role: transport
- tmtpC (AAD44230.1; 974 aa, - strand): TmtpC. predicted role: biosynthetic, additional
- tmtpB (AAD44231.1; 963 aa, - strand): TmtpB. predicted role: biosynthetic, additional
- tmtpA (AAD44232.1; 221 aa, - strand): TmtpA
- pstA (AAD44233.1; 3415 aa, + strand): PstA. predicted role: biosynthetic; domain order Condensation_Starter - AMP-binding - PCP - Epimerization - TIGR01720 - Condensation_DCL - AMP-binding - PCP - Epimerization - TIGR01720 - Condensation_DCL
- pstB (AAD44234.1; 2552 aa, + strand): PstB. predicted role: biosynthetic; domain order AMP-binding - PCP - Epimerization - TIGR01720 - Condensation_DCL - AMP-binding - PCP - TD
- AAD44235.1 (305 aa, - strand): IS1601-D. predicted role: other
- AAD44236.1 (114 aa, - strand): IS1601-C. predicted role: other
- pstD (AAF63833.1; 1400 aa, + strand): PstD. predicted role: biosynthetic; domain order Condensation_LCL - AMP-binding - PCP - Condensation_LCL

Assembly line
Modules named Unk have no recorded position, so they may be out of order or listed twice.
Module Unk01 on pstA (NRPS type1): adenylation selecting phenylalanine [Structure-based inference [PMID 14523113]]
Module Unk02 on pstA (NRPS type1): adenylation selecting threonine [Structure-based inference [PMID 14523113]]
Module Unk03 on pstB (NRPS type1): adenylation selecting alanine [Structure-based inference [PMID 14523113]]
Module Unk04 on pstB (NRPS type1): adenylation selecting alaninol [Structure-based inference [PMID 14523113]]

References: PMID 14523113

This cluster makes glycopeptidolipid (MIBiG BGC0000362).

Compounds
- glycopeptidolipid: C81H142N4O27, 1602.9861 Da; SMILES CCCCCCCCCCCCCCCCCCCCCCCCCCCCCC(CC(=O)N[C@H](CC1=CC=CC=C1)C(=O)N[C@H]([C@@H](C)OC2[C@@H]([C@@H]([C@@H]([C@@H](O2)C)O)O)O[C@H]3[C@@H]([C@@H]([C@H]([C@@H](O3)C)O)O[C@H]4[C@@H]([C@H]([C@H]5[C@H](O4)CO[C@](O5)(C)C(=O)O)OC)O)O)C(=O)N[C@H](C)C(=O)N[C@@H](C)COC6[C@@H]([C@@H]([C@H]([C@@H](O6)C)OC)OC)O)O.O; bioactivity: other (highly antigenic cell surface molecule); database ids pubchem:46224591